Reaction catalysed:
- 2 pyruvate + H(+) = (2S)-2-acetolactate + CO2
Rhea reactions: 2 pyruvate + H(+) = (2S)-2-acetolactate + CO2 (RHEA:25249); 2-oxobutanoate + pyruvate + H(+) = (S)-2-ethyl-2-hydroxy-3-oxobutanoate + CO2 (RHEA:27654)
Cofactors recorded on its proteins: Mg(2+) (51), thiamine diphosphate (51), FAD (2)
Pathways recorded on its proteins:
- Amino-acid biosynthesis; L-isoleucine biosynthesis; L-isoleucine from 2-oxobutanoate (77)
- Amino-acid biosynthesis; L-valine biosynthesis; L-valine from pyruvate (77)
- Polyol metabolism; (R,R)-butane-2,3-diol biosynthesis; (R,R)-butane-2,3-diol from pyruvate (4)

Swiss-Prot proteins (81 in 47 organisms):
- Aquifex aeolicus (strain VF5): ilvH (O67703)
- Arabidopsis thaliana (Mouse-ear cress): ALS (P17597)
- Archaeoglobus fulgidus (strain ATCC 49558 / DSM 4304 / JCM 9628 / NBRC 100126 / VC-16): ilvH (O28555)
- Aspergillus candidus: cfoL (A0A2I2F2I5)
- Bacillus subtilis (strain 168): ilvB (P37251), ilvH (P37252), alsS (Q04789)
- Brassica napus (Rape): P27818, P14874, P27819
- Buchnera aphidicola subsp. Acyrthosiphon pisum (strain APS) (Acyrthosiphon pisum symbiotic bacterium): ilvH (P57320), ilvI (P57321)
- Buchnera aphidicola subsp. Baizongia pistaciae (strain Bp): ilvH (Q89AP8), ilvI (Q89AP7)
- Buchnera aphidicola subsp. Schizaphis graminum (strain Sg): ilvH (O85294), ilvI (O85293)
- Buchnera aphidicola subsp. Schlechtendalia chinensis: ilvI (Q9RQ65)
- Corynebacterium glutamicum (strain ATCC 13032 / DSM 20300 / JCM 1318 / BCRC 11384 / CCUG 27702 / LMG 3730 / NBRC 12168 / NCIMB 10025 / NRRL B-2784 / 534): ilvB (P42463)
- Cryptococcus deneoformans (strain JEC21 / ATCC MYA-565) (Cryptococcus neoformans var. neoformans serotype D): ILV2 (Q5KPJ5)
- Cryptococcus neoformans (strain H99 / ATCC 208821 / CBS 10515 / FGSC 9487) (Cryptococcus neoformans var. grubii serotype A): ILV2 (Q6SSJ3)
- Cyanidium caldarium (Red alga): ilvB (O19929), ilvH (Q9TLY1)
- Escherichia coli (strain K12): ilvB (P08142), ilvG (P0DP90), ilvH (P00894), ilvI (P00893), ilvM (P0ADG1), ilvN (P0ADF8)
- Escherichia coli O157:H7: ilvN (P0ADG0)
- Escherichia coli O6:H1 (strain CFT073 / ATCC 700928 / UPEC): ilvM (P0ADG2), ilvN (P0ADF9)
- Galdieria sulphuraria (Red alga): ilvH (Q9MS98)
- Guillardia theta (Cryptophyte) (Cryptomonas phi): ilvB (O78518), ilvH (O78451)
- Haemophilus influenzae (strain ATCC 51907 / DSM 11121 / KW20 / Rd): ilvH (P45260), ilvI (P45261)
- Klebsiella aerogenes (Enterobacter aerogenes): budB (Q09129)
- Klebsiella pneumoniae: budB (P27696)
- Klebsiella terrigena (Raoultella terrigena): budB (Q04524)
- Lactococcus lactis subsp. lactis (strain IL1403) (Streptococcus lactis): ilvB (Q02137), ilvH (Q02140)
- Limnospira platensis (Arthrospira platensis): ilvY (P27868)
- Methanocaldococcus jannaschii (strain ATCC 43067 / DSM 2661 / JAL-1 / JCM 10045 / NBRC 100440) (Methanococcus jannaschii): ilvB (Q57725), ilvH (Q57625)
- Methanococcus aeolicus: ilvB (O08353)
- Methanothermobacter thermautotrophicus (strain ATCC 29096 / DSM 1053 / JCM 10044 / NBRC 100330 / Delta H) (Methanobacterium thermoautotrophicum): ilvH (O27492)
- Mycobacterium avium: ilvB (Q59498), ilvH (Q59499)
- Mycobacterium bovis (strain ATCC BAA-935 / AF2122/97): ilvB (P0A623), ilvG (P66947), ilvH (P65162)
- Mycobacterium leprae (strain TN): ilvB (O33112), ilvH (O33113)
- Mycobacterium tuberculosis (strain ATCC 25618 / H37Rv): ilvB1 (P9WG41), ilvB2 (O06335), ilvG (P9WG39), ilvH (P9WKJ3), ilvX (O53554)
- Mycobacterium tuberculosis (strain CDC 1551 / Oshkosh): ilvB1 (P9WG40), ilvG (P9WG38), ilvH (P9WKJ2)
- Mycolicibacterium smegmatis (strain ATCC 700084 / mc(2)155) (Mycobacterium smegmatis): ilvH (A0QUX7)
- Nicotiana tabacum (Common tobacco): ALS SURA (P09342), ALS SURB (P09114)
- Oryza sativa subsp. japonica (Rice): ALS1 (Q6K2E8), ALS2 (Q7XKQ8)
- Parasynechococcus marenigrum (strain WH8102): ilvB (Q7U5G1)
- Porphyra purpurea (Red seaweed) (Ulva purpurea): ilvB (P69683), ilvH (P51230)
- Porphyra umbilicalis (Purple laver) (Red alga): ilvB (P69684)
- Pyropia yezoensis (Susabi-nori) (Porphyra yezoensis): ilvB (Q1XDF6), ilvH (Q1XDQ7)
- Saccharomyces cerevisiae (strain ATCC 204508 / S288c) (Baker's yeast): ILV2 (P07342)
- Salmonella typhimurium (strain LT2 / SGSC1412 / ATCC 700720): ilvH (P21622), ilvI (P40811)
- Schizosaccharomyces pombe (strain 972 / ATCC 24843) (Fission yeast): ilv1 (P36620)
- Shigella flexneri: ilvM (P0ADG3)
- Synechocystis sp. (strain ATCC 27184 / PCC 6803 / Kazusa): ilvH (Q55141)
- Verticillium dahliae (strain VdLs.17 / ATCC MYA-4575 / FGSC 10137) (Verticillium wilt): ILV2 (G2XCJ0)
- Zea mays (Maize): ALS1 (Q41768), ALS2 (Q41769)

This is EC 2.2.1.6, acetolactate synthase.
Other names: acetohydroxyacid synthase; acetohydroxy acid synthetase; acetolactate pyruvate-lyase (carboxylating); acetolactic synthetase; alpha-acetohydroxyacid synthase; alpha-acetohydroxy acid synthetase; alpha-acetolactate synthase; alpha-acetolactate synthetase
Class: Transferases (EC 2.-.-.-) > Transferring aldehyde or ketonic groups (EC 2.2.-.-) > Transketolases and transaldolases (EC 2.2.1.-)
Comments:
- The reaction shown is in the pathway of biosynthesis of valine.
- The enzyme can also transfer the acetaldehyde from pyruvate to 2-oxobutanoate, forming 2-ethyl-2-hydroxy-3-oxobutanoate, also known as 2-aceto-2-hydroxybutanoate, a reaction in the biosynthesis of isoleucine.
- Formerly EC 4.1.3.18.
